RPS6KA4: pathway-derived functional interactions
Reactome functional interaction network. Organism: Homo sapiens.

RPS6KA4 acts on [activation] ATF1, CREB1, EIF4EBP1.
RPS6KA4 acts on [catalysis, same complex, shared input] AP2A1, AP2A2, AP2B1, AP2M1, AP2S1, CLTA, CLTC, L1CAM, SH3GL2.
RPS6KA4 is acted on by [activation, catalysis] MAPK11.
RPS6KA4 is acted on by [activation] MAPK1, MAPK14, MAPK3.
RPS6KA4 is acted on by [expression control] E2F1.